Reaction: 2 H(+) (MNXM1) + dehydrocholate (MNXM27639) + NADPH (MNXM738702) = NADP(+) (MNXM5) + 3beta-Hydroxy-7,12-dioxo-5beta-cholan-24-oic Acid (MNXM9928)
Mass and charge balanced.
Compounds:
- H(+) (MNXM1; mnx:PROTON), H, charge 1, SMILES [H+]
- dehydrocholate (MNXM27639; chebi:137881), C24H33O5, charge -1, SMILES C[C@H](CCC(=O)[O-])[C@H]1CC[C@H]2[C@@H]3C(=O)C[C@@H]4CC(=O)CC[C@]4(C)[C@H]3CC(=O)[C@]12C
- NADPH (MNXM738702; chebi:57783), C21H26N7O17P3, charge -4, SMILES NC(=O)C1=CN([C@@H]2O[C@H](COP(=O)([O-])OP(=O)([O-])OC[C@H]3O[C@@H](N4C=NC5=C4N=CN=C5N)[C@H](OP(=O)([O-])[O-])[C@@H]3O)[C@@H](O)[C@H]2O)C=CC1
- NADP(+) (MNXM5; chebi:58349), C21H25N7O17P3, charge -3, SMILES NC(=O)C1=CC=C[N+]([C@@H]2O[C@H](COP(=O)([O-])OP(=O)([O-])OC[C@H]3O[C@@H](N4C=NC5=C4N=CN=C5N)[C@H](OP(=O)([O-])[O-])[C@@H]3O)[C@@H](O)[C@H]2O)=C1
- 3beta-Hydroxy-7,12-dioxo-5beta-cholan-24-oic Acid (MNXM9928; chebi:173165), C24H36O5, charge 0, SMILES C[C@H](CCC(=O)O)[C@H]1CC[C@H]2[C@@H]3C(=O)C[C@@H]4C[C@@H](O)CC[C@]4(C)[C@H]3CC(=O)[C@]12C

The same reaction in each source database:
- MetaCyc: 3 beta-hydroxy-7,12-diketocholanate + NADP+ <= dehydrocholate + NADPH + H+
- ModelSEED: NADP + 3 beta-hydroxy-7,12-diketocholanate = NADPH + H+ + Dehydrocholic acid

Names: 3 beta-hydroxy-7,12-diketocholanate; RXN-12688.c; 3beta-hydroxycholanate 3-dehydrogenase (NADP(+))
EC numbers: 1.1.1.-; 1.1.1.393 (3beta-hydroxycholanate 3-dehydrogenase (NADP(+)))
Source identifiers: MetaCyc RXN-12688, ModelSEED rxn23105
MetaNetX MNXR117695
